Suppressor of disruption of TFIIS (SDT1, YGL224C, UniProt P53078)

Organism: Saccharomyces cerevisiae S288C
Location: Cytoplasmic
General function: Involved in catalytic activity
Specific function: Could be an enzyme that inactivates 6-azauracil by modifying it

Reactions:
Cytidine monophosphate + water => phosphate + Cytidine
water + Uridine 5'-monophosphate => phosphate + Uridine

Metabolites:
Uridine 5'-monophosphate; Cytidine; Uridine; Cytidine monophosphate; water

Gene Ontology:
Function: catalytic activity; hydrolase activity
Process: metabolic process

References:
PMID 10858443, PMID 9290212, PMID 9169869, PMID 17322287